Cell cycle (part 1 of 2)
published molecular map. Organism: Homo sapiens.

RB-E2F molecular interactions map RB-E2F is detailed and manually curated comprehensive map of molecular interactions of the cell cycle in the context of the retinoblastoma protein (RB/RB1). Deregulations and/or mutations in cell cycle players in general and in the RB pathway in particular are observed in most human cancers. The RB-E2F map contains 78 proteins, 176 genes, 99 protein complexes,165 chemical reactions and based on 350 publications. The map has modular organization and composed of 17 interconnected functional modules.

Reactions and influences:
1. E2F cofactors [Cytosol] => E2F1_alone [Cytosol]
2. E2F cofactors [Cytosol] => E2F3_alone [Cytosol]
3. E2F cofactors [Cytosol] => E2F2_alone [Cytosol]
4. E2F1_alone [Cytosol] => CDC25A gene [Gene compartment] (PMID 15210709)
5. E2F1_alone [Cytosol] => CDC6 gene [Gene compartment] (PMID 10766737)
6. E2F1_alone [Cytosol] => E2F7 gene [Gene compartment] (PMID 14633988)
7. E2F1_alone [Cytosol] => DHFR gene [Gene compartment] (PMID 11564866, 8441401)
8. E2F1_alone [Cytosol] => TOPBP1 gene [Gene compartment] (PMID 15195143)
9. E2F1_alone [Cytosol] => CASP9 gene [Gene compartment] (PMID 12389032)
10. E2F1_alone [Cytosol] => Cox IV gene [Gene compartment] (PMID 15304485)
11. E2F1_alone [Cytosol] => FHIT gene [Gene compartment] (PMID 15044096)
12. E2F1_alone [Cytosol] => SUZ12 gene [Gene compartment] (PMID 11564866)
13. E2F1_alone [Cytosol] => RBM25 gene [Gene compartment] (PMID 15897325)
14. E2F1_alone [Cytosol] => CDT1 gene [Gene compartment] (PMID 14990995)
15. E2F1_alone [Cytosol] => CDCA4 gene [Gene compartment] (PMID 16984923)
16. E2F1_alone [Cytosol] => E2F8 gene [Gene compartment] (PMID 16179649)
17. E2F1_alone [Cytosol] => APAF1 gene [Gene compartment] (PMID 12149244)
18. E2F1_alone [Cytosol] => ACTN4 gene [Gene compartment] (PMID 15897325)
19. E2F1_alone [Cytosol] => TP73 gene [Gene compartment] (PMID 11937641, 15210709)
20. E2F1_alone [Cytosol] => UDG1A gene [Gene compartment] (PMID 15590326)
21. E2F1_alone [Cytosol] => DDX11 gene [Gene compartment] (uncertain step; PMID 12909625)
22. E2F1_alone [Cytosol] => MCM8 gene [Gene compartment] (PMID 16325355)
23. E2F1_alone [Cytosol] => EZH2 gene [Gene compartment] (PMID 14532106)
24. E2F1_alone [Cytosol] => RAD51AP1 gene [Gene compartment] (uncertain step; PMID 12909625)
25. E2F1_alone [Cytosol] => RPL32 gene [Gene compartment] (PMID 15897325)
26. E2F1_alone [Cytosol] => DIRAS3 gene [Gene compartment] (PMID 16158053)
27. E2F1_alone [Cytosol] => MYC gene [Gene compartment] (PMID 11564866, 90001421)
28. E2F1_alone [Cytosol] => POLA gene [Gene compartment] (PMID 15014447)
29. E2F1_alone [Cytosol] => p14ARF gene [Gene compartment] (PMID 15175242, 11034215)
30. E2F1_alone [Cytosol] => ASK gene [Gene compartment] (PMID 12015319)
31. E2F1_alone [Cytosol] => FOXO1 gene [Gene compartment] (PMID 17482685)
32. E2F1_alone [Cytosol] => carboxylesterase gene [Gene compartment]
33. E2F1_alone [Cytosol] => PURALPHA gene [Gene compartment] (PMID 16741925)
34. E2F1_alone [Cytosol] => TK1 gene [Gene compartment] (PMID 12766778)
35. E2F1_alone [Cytosol] => GAB2 gene [Gene compartment] (PMID 15574337)
36. E2F1_alone [Cytosol] => MCM10 gene [Gene compartment] (PMID 15195143)
37. E2F1_alone [Cytosol] => CDCA7 gene [Gene compartment] (PMID 16580749)
38. E2F1_alone [Cytosol] => CASP8 gene [Gene compartment] (PMID 12389032)
39. E2F1_alone [Cytosol] => CNAP1 gene [Gene compartment] (PMID 16144839)
40. E2F1_alone [Cytosol] => MELK gene [Gene compartment] (PMID 16144839)
41. E2F1_alone [Cytosol] => E2F6 gene [Gene compartment] (PMID 16107498)
42. E2F1_alone [Cytosol] => UXT gene [Gene compartment] (PMID 12909625)
43. E2F1_alone [Cytosol] => SNX19 gene [Gene compartment] (PMID 11564866)
44. E2F1_alone [Cytosol] => CDC2 gene [Gene compartment] (PMID 15510213)
45. E2F1_alone [Cytosol] => LGALS1 gene [Gene compartment] (PMID 15897325)
46. E2F1_alone [Cytosol] => MYCN gene [Gene compartment] (PMID 12438307)
47. E2F1_alone [Cytosol] => HRK gene [Gene compartment] (PMID 14684737)
48. E2F1_alone [Cytosol] => EIF2AK2 gene [Gene compartment] (PMID 16275992, 12214268)
49. E2F1_alone [Cytosol] => BCL2L11 gene [Gene compartment] (PMID 14684737)
50. E2F1_alone [Cytosol] => cyclin A2 gene [Gene compartment] (PMID 15510213)
51. E2F1_alone [Cytosol] => FSHR gene [Gene compartment] (PMID 11883315)
52. E2F1_alone [Cytosol] => ISYNA1 gene [Gene compartment] (PMID 15464731)
53. E2F1_alone [Cytosol] => BCL2 gene [Gene compartment] (PMID 11559537, 11704823)
54. E2F1_alone [Cytosol] => SERPINE1 gene [Gene compartment]
55. E2F1_alone [Cytosol] => PNRC2 gene [Gene compartment] (PMID 16181749)
56. E2F1_alone [Cytosol] => CDKN2C gene [Gene compartment] (PMID 12077144)
57. E2F1_alone [Cytosol] => CASP3 gene [Gene compartment] (PMID 12389032)
58. E2F1_alone [Cytosol] => RPL8 gene [Gene compartment] (PMID 15897325)
59. E2F1_alone [Cytosol] => GMNN gene [Gene compartment] (PMID 14990995)
60. E2F1_alone [Cytosol] => CSDA gene [Gene compartment] (PMID 15313206)
61. E2F1_alone [Cytosol] => SNRPE gene [Gene compartment] (PMID 15897325)
62. E2F1_alone [Cytosol] => MYB gene [Gene compartment] (PMID 8137237, 10567569)
63. E2F1_alone [Cytosol] => ACTG1 gene [Gene compartment] (PMID 15897325)
64. E2F1_alone [Cytosol] => PAC1 gene [Gene compartment] (PMID 17471234)
65. E2F1_alone [Cytosol] => WWOX gene [Gene compartment] (PMID 15044096)
66. E2F1_alone [Cytosol] => RBBP8 gene [Gene compartment] (uncertain step; PMID 12909625)
67. E2F1_alone [Cytosol] => PMAIP1 gene [Gene compartment] (PMID 14684737)
68. E2F1_alone [Cytosol] => TERT gene [Gene compartment] (PMID 12368233)
69. E2F1_alone [Cytosol] => MYBL2 gene [Gene compartment] (PMID 10766737, 8760872)
70. E2F1_alone [Cytosol] => RPA2 gene [Gene compartment] (PMID 11313881)
71. E2F1_alone [Cytosol] => MCL1 gene [Gene compartment] (PMID 11857079)
72. E2F1_alone [Cytosol] => TP53 gene [Gene compartment] (PMID 12625370)
73. E2F1_alone [Cytosol] => PCNA gene [Gene compartment] (PMID 15510213)
74. E2F1_alone [Cytosol] => EED gene [Gene compartment] (PMID 14532106)
75. E2F1_alone [Cytosol] => MXD3 gene [Gene compartment] (PMID 12444919)
76. E2F1_alone [Cytosol] => CHEK2 gene [Gene compartment] (PMID 12909625, 15706352)
77. E2F1_alone [Cytosol] => PFKFB gene [Gene compartment] (PMID 12139485)
78. E2F1_alone [Cytosol] => PTGS2 gene [Gene compartment] (PMID 15867358)
79. E2F1_alone [Cytosol] => STMN1 gene [Gene compartment] (PMID 12446714)
80. E2F1_alone [Cytosol] => SIVA gene [Gene compartment] (PMID 15105421)
81. E2F1_alone [Cytosol] => THEM2 gene [Gene compartment] (PMID 15897325)
82. E2F1_alone [Cytosol] => H19 gene [Gene compartment] (PMID 15985428)
83. E2F1_alone [Cytosol] => PPP1R13B gene [Gene compartment] (PMID 15731768, 15706352)
84. E2F1_alone [Cytosol] => MCAM gene [Gene compartment] (PMID 15897325)
85. E2F1_alone [Cytosol] => p27Kip1 gene [Gene compartment] (PMID 15713665)
86. E2F1_alone [Cytosol] => BRCA1 gene [Gene compartment] (uncertain step; PMID 12909625)
87. E2F1_alone [Cytosol] => CCND3 gene [Gene compartment] (PMID 12611887)
88. E2F1_alone [Cytosol] => BMI1 gene [Gene compartment] (PMID 16582100)
89. E2F1_alone [Cytosol] => AURKB gene [Gene compartment] (uncertain step; PMID 15033491)
90. E2F1_alone [Cytosol] => BBC3 gene [Gene compartment] (PMID 14684737)
91. E2F1_alone [Cytosol] => SSR4 gene [Gene compartment] (PMID 15897325)
92. E2F1_alone [Cytosol] => uPA gene [Gene compartment] (PMID 10688648)
93. E2F1_alone [Cytosol] => CYC1 gene [Gene compartment] (PMID 10998368)
94. E2F1_alone [Cytosol] => TOP2A gene [Gene compartment] (PMID 12838312)
95. E2F1_alone [Cytosol] => UHRF1 gene [Gene compartment] (PMID 12838312, 15361834)
96. E2F1_alone [Cytosol] => ZNF451 gene [Gene compartment] (PMID 12909625)
97. E2F1_alone [Cytosol] => BIRC5 gene [Gene compartment] (PMID 15271987)
98. E2F1_alone [Cytosol] => MCM7 gene [Gene compartment] (PMID 14990995)
99. E2F1_alone [Cytosol] => AXIN2 gene [Gene compartment] (PMID 15572025, 15766563)
100. E2F1_alone [Cytosol] => ATM gene [Gene compartment] (PMID 12527885)
101. E2F1_alone [Cytosol] => NPAT gene [Gene compartment] (PMID 12665581)
102. E2F1_alone [Cytosol] => TP53BP2 gene [Gene compartment] (PMID 15731768, 15706352)
103. E2F1_alone [Cytosol] => CBX5 gene [Gene compartment] (uncertain step; PMID 12909625)
104. E2F1_alone [Cytosol] => NRP1 gene [Gene compartment] (PMID 17178835)
105. E2F1_alone [Cytosol] => DNMT1 gene [Gene compartment] (PMID 15867357)
106. E2F1_alone [Cytosol] => RRM2 gene [Gene compartment] (PMID 10733529, 14688249, 15574595)
107. E2F1_alone [Cytosol] => cyclin B1 gene [Gene compartment] (PMID 15510213)
108. E2F1_alone [Cytosol] => CASP7 gene [Gene compartment] (PMID 12389032)
109. E2F1_alone [Cytosol] => E2F2 gene [Gene compartment] (uncertain step; PMID 15014447)
110. E2F1_alone [Cytosol] => RBL1 gene [Gene compartment] (catalysed by E2F1_alone [Cytosol]; PMID 10766737, 16135806)
111. E2F1_alone [Cytosol] => PPARG gene [Gene compartment] (PMID 12110166, 15711575)
112. E2F1_alone [Cytosol] => p21Cip1 gene [Gene compartment] (PMID 10030670)
113. E2F1_alone [Cytosol] => SKP2 gene [Gene compartment] (PMID 16331253)
114. E2F1_alone [Cytosol] => UBB gene [Gene compartment] (PMID 15897325)
115. E2F1_alone [Cytosol] => FGFR2 gene [Gene compartment] (PMID 12944911)
116. E2F1_alone [Cytosol] => JMY gene [Gene compartment] (PMID 15706352)
117. E2F1_alone [Cytosol] => MCM3 gene [Gene compartment] (uncertain step; PMID 12909625)
118. E2F1_alone [Cytosol] => Cyclin E gene [Gene compartment] (PMID 8618861)
119. E2F1_alone [Cytosol] => FOXO3a gene [Gene compartment] (PMID 17482685)
120. E2F1_alone [Cytosol] => TP53INP1 gene [Gene compartment] (PMID 15706352)
121. E2F1_alone [Cytosol] => ATP5J gene [Gene compartment] (PMID 15897325)
122. E2F1_alone [Cytosol] => E2F1 gene [Gene compartment] (uncertain step; PMID 10766737, 14576826)
123. E2F1_alone [Cytosol] => EXOSC8 gene [Gene compartment] (uncertain step; PMID 12909625)
124. E2F1_alone [Cytosol] => RBBP4 gene [Gene compartment] (uncertain step; PMID 12909625)
125. E2F3_alone [Cytosol] => UXT gene [Gene compartment] (PMID 12909625)
126. E2F3_alone [Cytosol] => CDC25A gene [Gene compartment] (PMID 15210709)
127. E2F3_alone [Cytosol] => BUB1 gene [Gene compartment] (uncertain step; PMID 15574595)
128. E2F3_alone [Cytosol] => POLA gene [Gene compartment] (PMID 12748276, 15574595)
129. E2F3_alone [Cytosol] => EZH2 gene [Gene compartment] (PMID 14532106)
130. E2F3_alone [Cytosol] => MCM6 gene [Gene compartment] (uncertain step; PMID 11799067)
131. E2F3_alone [Cytosol] => CDC6 gene [Gene compartment] (PMID 10733529, 10766737)
132. E2F3_alone [Cytosol] => MCM7 gene [Gene compartment] (PMID 14990995)
133. E2F3_alone [Cytosol] => CNAP1 gene [Gene compartment] (PMID 16144839)
134. E2F3_alone [Cytosol] => MYBL2 gene [Gene compartment] (PMID 10766737, 10733529, 8760872)
135. E2F3_alone [Cytosol] => MELK gene [Gene compartment] (PMID 16144839)
136. E2F3_alone [Cytosol] => cyclin A2 gene [Gene compartment] (PMID 15510213, 10733529)
137. E2F3_alone [Cytosol] => RBL1 gene [Gene compartment] (uncertain step; PMID 10766737)
138. E2F3_alone [Cytosol] => PPARG gene [Gene compartment] (PMID 12110166)
139. E2F3_alone [Cytosol] => MYCN gene [Gene compartment] (PMID 12438307)
140. E2F3_alone [Cytosol] => CCNE1 gene [Gene compartment] (uncertain step; PMID 15014447)
141. E2F3_alone [Cytosol] => p21Cip1 gene [Gene compartment] (PMID 10030670)
142. E2F3_alone [Cytosol] => p68 gene [Gene compartment] (PMID 15574595, 12748276)
143. E2F3_alone [Cytosol] => DHFR gene [Gene compartment] (PMID 10733529, 15014447)
144. E2F3_alone [Cytosol] => TK1 gene [Gene compartment] (PMID 10733529, 15014447)
145. E2F3_alone [Cytosol] => EED gene [Gene compartment] (PMID 14532106)
146. E2F3_alone [Cytosol] => MCM8 gene [Gene compartment] (PMID 16325355)
147. E2F3_alone [Cytosol] => miR-17-92 gene [Gene compartment] (PMID 17135268)
148. E2F3_alone [Cytosol] => PPP1R13B gene [Gene compartment] (PMID 15731768)
149. E2F3_alone [Cytosol] => ATM gene [Gene compartment] (PMID 12527885)
150. E2F3_alone [Cytosol] => CDCA7 gene [Gene compartment] (PMID 16580749)
151. E2F3_alone [Cytosol] => TP73 gene [Gene compartment]
152. E2F3_alone [Cytosol] => TP53BP2 gene [Gene compartment] (PMID 15731768)
153. E2F3_alone [Cytosol] => CDT1 gene [Gene compartment] (PMID 14990995)
154. E2F3_alone [Cytosol] => TYMS gene [Gene compartment] (PMID 15574595, 10733529)
155. E2F3_alone [Cytosol] => TERT gene [Gene compartment] (PMID 12368233)
156. E2F3_alone [Cytosol] => RRM2 gene [Gene compartment] (PMID 10733529, 1501447)
157. E2F3_alone [Cytosol] => Cyclin E gene [Gene compartment] (PMID 8618861, 10733529)
158. E2F3_alone [Cytosol] => GMNN gene [Gene compartment] (PMID 14990995)
159. E2F3_alone [Cytosol] => CDCA4 gene [Gene compartment] (PMID 16984923)
160. E2F3_alone [Cytosol] => ASK gene [Gene compartment] (PMID 16512785)
161. E2F3_alone [Cytosol] => NPAT gene [Gene compartment] (PMID 12665581)
162. E2F3_alone [Cytosol] => CDC2 gene [Gene compartment] (PMID 15510213, 10733529)
163. E2F3_alone [Cytosol] => GAB2 gene [Gene compartment] (uncertain step; PMID 15574337)
164. E2F3_alone [Cytosol] => CCNB2 gene [Gene compartment] (uncertain step; PMID 15574595)
165. E2F3_alone [Cytosol] => CDC20 gene [Gene compartment] (uncertain step; PMID 15574595)
166. E2F3_alone [Cytosol] => cyclin B1 gene [Gene compartment] (PMID 15510213)
167. E2F3_alone [Cytosol] => E2F1 gene [Gene compartment] (PMID 10766737, 14576826)
168. E2F3_alone [Cytosol] => KPNA2 gene [Gene compartment] (uncertain step; PMID 15574595)
169. E2F3_alone [Cytosol] => CCND3 gene [Gene compartment] (ANNOTATION:CCND3 induced by E2F3a,; PMID 12611887)
170. E2F3_alone [Cytosol] => p14ARF gene [Gene compartment] (ANNOTATION:p14 ARF repressed by E2F3b,; PMID 15177020, 15175242)
171. E2F3_alone [Cytosol] => BIRC5 gene [Gene compartment] (PMID 15271987)
172. E2F3_alone [Cytosol] => RRM1 gene [Gene compartment] (uncertain step; PMID 15014447)
173. E2F3_alone [Cytosol] => PCNA gene [Gene compartment] (PMID 15510213)
174. E2F3_alone [Cytosol] => MYC gene [Gene compartment] (uncertain step; PMID 11564866)
175. E2F2_alone [Cytosol] => cyclin B1 gene [Gene compartment] (PMID 15510213)
176. E2F2_alone [Cytosol] => PCNA gene [Gene compartment] (PMID 15510213)
177. E2F2_alone [Cytosol] => MYC gene [Gene compartment] (uncertain step; PMID 11564866)
178. E2F2_alone [Cytosol] => BIRC5 gene [Gene compartment] (PMID 15271987)
179. E2F2_alone [Cytosol] => E2F1 gene [Gene compartment] (PMID 10766737)
180. E2F2_alone [Cytosol] => DHFR gene [Gene compartment] (uncertain step; PMID 11564866)
181. E2F2_alone [Cytosol] => GMNN gene [Gene compartment] (PMID 14990995)
182. E2F2_alone [Cytosol] => ECE1 gene [Gene compartment]
183. E2F2_alone [Cytosol] => TP53BP2 gene [Gene compartment] (PMID 15731768)
184. E2F2_alone [Cytosol] => ECE1 gene [Gene compartment] (uncertain step; PMID 14597855)
185. E2F2_alone [Cytosol] => ECE1 gene [Gene compartment] (uncertain step; PMID 12566389)
186. E2F2_alone [Cytosol] => CDT1 gene [Gene compartment] (PMID 14990995)
187. E2F2_alone [Cytosol] => EZH2 gene [Gene compartment] (PMID 14532106)
188. E2F2_alone [Cytosol] => p14ARF gene [Gene compartment] (PMID 11883935)
189. E2F2_alone [Cytosol] => MCM8 gene [Gene compartment] (PMID 16325355)
190. E2F2_alone [Cytosol] => BCL2 gene [Gene compartment] (PMID 11559537)
191. E2F2_alone [Cytosol] => PPP1R13B gene [Gene compartment] (PMID 15731768)
192. E2F2_alone [Cytosol] => NPAT gene [Gene compartment] (PMID 12665581)
193. E2F2_alone [Cytosol] => CDC2 gene [Gene compartment] (PMID 15510213)
194. E2F2_alone [Cytosol] => MCM7 gene [Gene compartment] (PMID 14990995)
195. E2F2_alone [Cytosol] => CNAP1 gene [Gene compartment] (PMID 16144839)
196. E2F2_alone [Cytosol] => MYBL2 gene [Gene compartment] (uncertain step; PMID 10766737)
197. E2F2_alone [Cytosol] => GAB2 gene [Gene compartment] (uncertain step; PMID 15574337)
198. E2F2_alone [Cytosol] => RBL1 gene [Gene compartment] (PMID 10766737)
199. E2F2_alone [Cytosol] => TERT gene [Gene compartment] (PMID 12368233)
200. E2F2_alone [Cytosol] => CDCA4 gene [Gene compartment] (PMID 16984923)
201. E2F2_alone [Cytosol] => Cyclin E gene [Gene compartment] (PMID 8618861)
202. E2F2_alone [Cytosol] => CCND3 gene [Gene compartment] (PMID 12611887)
203. E2F2_alone [Cytosol] => CDKN2C gene [Gene compartment] (PMID 12077144)
204. E2F2_alone [Cytosol] => CDC6 gene [Gene compartment] (PMID 10766737)
205. E2F2_alone [Cytosol] => cyclin A2 gene [Gene compartment] (PMID 15510213)
206. E2F2_alone [Cytosol] => UXT gene [Gene compartment] (PMID 12909625)
207. E2F2_alone [Cytosol] => MELK gene [Gene compartment] (PMID 16144839)
208. E2F2_alone [Cytosol] => EED gene [Gene compartment] (PMID 14532106)
209. E2F2_alone [Cytosol] => CDCA7 gene [Gene compartment] (PMID 16580749)
210. E2F2_alone [Cytosol] => MYCN gene [Gene compartment] (PMID 12438307)
211. E2F4 cofactors [Cytosol] => E2F4 [nucleus]
212. E2F4 [nucleus] => MYC gene [Gene compartment] (PMID 11564866, 12150994)
213. E2F4 [nucleus] => cyclin A2 gene [Gene compartment] (PMID 15510213, 10766737)
214. E2F4 [nucleus] => TOPBP1 gene [Gene compartment] (PMID 15195143)
215. E2F4 [nucleus] => DHFR gene [Gene compartment] (uncertain step; PMID 11564866)
216. E2F4 [nucleus] => p14ARF gene [Gene compartment] (uncertain step; PMID 12766778)
217. E2F4 [nucleus] => HOXA3 gene [Gene compartment] (uncertain step; PMID 15782160)
218. E2F4 [nucleus] => CDC25A gene [Gene compartment] (uncertain step; PMID 11799067)
219. E2F4 [nucleus] => KPNA2 gene [Gene compartment] (uncertain step; PMID 15574595)
220. E2F4 [nucleus] => RAD51AP1 gene [Gene compartment] (uncertain step; PMID 12909625)
221. E2F4 [nucleus] => TYMS gene [Gene compartment] (PMID 15574595)
222. E2F4 [nucleus] => RRM1 gene [Gene compartment] (PMID 15574595)
223. E2F4 [nucleus] => FGFR1 gene [Gene compartment] (PMID 15580623)
224. E2F4 [nucleus] => PPARG gene [Gene compartment] (PMID 12110166, 15711575)
225. E2F4 [nucleus] => CHEK2 gene [Gene compartment] (uncertain step; PMID 12909625)
226. E2F4 [nucleus] => RRM2 gene [Gene compartment] (PMID 14688249)
227. E2F4 [nucleus] => STMN1 gene [Gene compartment] (PMID 12446714)
228. E2F4 [nucleus] => MYCN gene [Gene compartment] (uncertain step; PMID 12438307)
229. E2F4 [nucleus] => CDCA4 gene [Gene compartment] (PMID 16984923)
230. E2F4 [nucleus] => KNTC2 gene [Gene compartment] (PMID 16135806)
231. E2F4 [nucleus] => CLSPN gene [Gene compartment] (PMID 16135806)
232. E2F4 [nucleus] => GMNN gene [Gene compartment] (PMID 14990995)
233. E2F4 [nucleus] => CDC6 gene [Gene compartment] (PMID 10766737)
234. E2F4 [nucleus] => MRPL27 gene [Gene compartment] (uncertain step; PMID 16135806)
235. E2F4 [nucleus] => MCM8 gene [Gene compartment] (PMID 16325355)
236. E2F4 [nucleus] => PFKFB gene [Gene compartment] (PMID 12139485)
237. E2F4 [nucleus] => SLC25A14 gene [Gene compartment] (PMID 16135806)
238. E2F4 [nucleus] => CCNB2 gene [Gene compartment] (uncertain step; PMID 15574595)
239. E2F4 [nucleus] => MYBL2 gene [Gene compartment] (PMID 10766737, 8760872)
240. E2F4 [nucleus] => PBK gene [Gene compartment] (uncertain step; PMID 15782160)
241. E2F4 [nucleus] => BTRC gene [Gene compartment] (uncertain step; PMID 15782160)
242. E2F4 [nucleus] => EZH2 gene [Gene compartment] (PMID 14532106)
243. E2F4 [nucleus] => EXOSC8 gene [Gene compartment] (uncertain step; PMID 12909625)
244. E2F4 [nucleus] => p68 gene [Gene compartment] (PMID 15574595)
245. E2F4 [nucleus] => CDT1 gene [Gene compartment] (PMID 14990995, 16144839)
246. E2F4 [nucleus] => DIRAS3 gene [Gene compartment] (PMID 16158053)
247. E2F4 [nucleus] => SRPR gene [Gene compartment] (PMID 16135806)
248. E2F4 [nucleus] => DRF1 gene [Gene compartment] (uncertain step; PMID 15782160)
249. E2F4 [nucleus] => PCNA gene [Gene compartment] (PMID 15510213)
250. E2F4 [nucleus] => TOP2A gene [Gene compartment] (PMID 11799067)
251. E2F4 [nucleus] => AURKB gene [Gene compartment] (uncertain step; PMID 15033491)
252. E2F4 [nucleus] => RBL1 gene [Gene compartment] (PMID 10766737, 16135806)
253. E2F4 [nucleus] => MAD2L1 gene [Gene compartment] (uncertain step; Notes by CellDesigner reaction: direct; PMID 11799067)
254. E2F4 [nucleus] => RBBP4 gene [Gene compartment] (uncertain step; PMID 12909625)
255. E2F4 [nucleus] => FBXO5 gene [Gene compartment] (PMID 16135806)
256. E2F4 [nucleus] => MLH1 gene [Gene compartment] (uncertain step; PMID 11799067)
257. E2F4 [nucleus] => TP53INP1 gene [Gene compartment] (uncertain step; PMID 16135806)
258. E2F4 [nucleus] => MCM10 gene [Gene compartment] (PMID 15195143)
259. E2F4 [nucleus] => NPAT gene [Gene compartment] (PMID 12665581)
260. E2F4 [nucleus] => RAD54L gene [Gene compartment] (uncertain step; PMID 15782160)
261. E2F4 [nucleus] => BUB1 gene [Gene compartment] (uncertain step; PMID 15574595)
262. E2F4 [nucleus] => BRCA1 gene [Gene compartment] (uncertain step; PMID 12909625)
263. E2F4 [nucleus] => TP73 gene [Gene compartment]
264. E2F4 [nucleus] => BCL2 gene [Gene compartment] (PMID 11559537)
265. E2F4 [nucleus] => MCM7 gene [Gene compartment] (PMID 14990995)
266. E2F4 [nucleus] => RQCD1 gene [Gene compartment] (PMID 16135806)
267. E2F4 [nucleus] => ZNF83 gene [Gene compartment]
268. E2F4 [nucleus] => MCM6 gene [Gene compartment] (uncertain step; PMID 11799067)
269. E2F4 [nucleus] => SLC3A2 gene [Gene compartment]
270. E2F4 [nucleus] => BARD1 gene [Gene compartment] (uncertain step; PMID 11799067)
271. E2F4 [nucleus] => CDKN2C gene [Gene compartment] (uncertain step; PMID 12077144)
272. E2F4 [nucleus] => CDC20 gene [Gene compartment] (uncertain step; PMID 15574595)
273. E2F4 [nucleus] => ACR gene [Gene compartment] (uncertain step; PMID 15782160)
274. E2F4 [nucleus] => MCM5 gene [Gene compartment] (uncertain step; PMID 11799067)
275. E2F4 [nucleus] => EED gene [Gene compartment] (PMID 14532106)
276. E2F4 [nucleus] => BIRC5 gene [Gene compartment] (PMID 15271987)
277. E2F4 [nucleus] => MTHFD1 gene [Gene compartment] (PMID 16135806)
278. E2F4 [nucleus] => CSTF1 gene [Gene compartment] (PMID 16135806)
279. E2F4 [nucleus] => MCM3 gene [Gene compartment] (uncertain step; PMID 12909625)
280. DP2 [nucleus] + E2F4 [nucleus] => E2F4/DP2 (DP2:E2F4) [nucleus] (association)
281. E2F4 [nucleus] => DDX11 gene [Gene compartment] (uncertain step; PMID 12909625)
282. E2F4 [nucleus] => JPH2 gene [Gene compartment] (uncertain step; PMID 15782160)
283. E2F4 [nucleus] => E2F4 [nucleus] (transport; Relatively low nuclear levels of E2F4 is maintained by efficient CRM1-dependent nuclear export. E2F-5 is exported from the nucleus through leptomycin B-sensitive, CRM1-mediated transport, through a region corresponding to amino acid residues 130-154.; PMID 11158323, 12089160, 15536069)
284. E2F4 [nucleus] => METAP2 gene [Gene compartment] (uncertain step; PMID 15782160)
285. E2F4 [nucleus] => CDCA7 gene [Gene compartment] (PMID 16580749)
286. E2F4 [nucleus] => ESR1 gene [Gene compartment] (PMID 12789259)
287. E2F4 [nucleus] => SPAG7 gene [Gene compartment] (PMID 12909625)
288. E2F4 [nucleus] => PSMA4 gene [Gene compartment] (uncertain step; PMID 15782160)
289. E2F4 [nucleus] => E2F1 gene [Gene compartment] (uncertain step; PMID 10766737, 14576826)
290. E2F4 [nucleus] => NEK2 gene [Gene compartment] (PMID 16135806)
291. E2F4 [nucleus] => RBBP8 gene [Gene compartment] (uncertain step; PMID 12909625)
292. E2F4 [nucleus] => E2F8 gene [Gene compartment] (PMID 16179649)
293. E2F4 [nucleus] => TRIM55 gene [Gene compartment] (PMID 15782160)
294. E2F4 [nucleus] => CDT1 gene [Gene compartment] (PMID 16144839, 14990995)
295. E2F4 [nucleus] => RFC5 gene [Gene compartment] (uncertain step; PMID 16135806)
296. E2F4 [nucleus] => UDG1A gene [Gene compartment]
297. E2F4 [nucleus] => POLA gene [Gene compartment] (PMID 16135806, 15574595)
298. E2F4 [nucleus] => CBX5 gene [Gene compartment] (uncertain step; PMID 12909625)
299. E2F4 [nucleus] => CHEK1 gene [Gene compartment] (uncertain step; PMID 11799067)
300. E2F4 [nucleus] => cyclin B1 gene [Gene compartment] (PMID 15510213)
301. E2F4 [nucleus] => TERT gene [Gene compartment] (PMID 12368233)
302. E2F4 [nucleus] => MSH2 gene [Gene compartment] (uncertain step; PMID 11799067)
303. E2F4 [nucleus] => PLK1 gene [Gene compartment] (PMID 15510213)
304. E2F4 [nucleus] => CSTF3 gene [Gene compartment] (uncertain step; PMID 15782160)
305. E2F4 [nucleus] => UXT gene [Gene compartment] (PMID 12909625)
306. E2F4 [nucleus] => SOAT2 gene [Gene compartment] (PMID 15782160)
307. E2F4 [nucleus] => TK1 gene [Gene compartment] (PMID 15574595)
308. E2F4 [nucleus] => PRKDC gene [Gene compartment] (uncertain step; PMID 16135806)
309. E2F4 [nucleus] => E2F7 gene [Gene compartment] (uncertain step; PMID 14633988)
310. E2F4 [nucleus] => ATM gene [Gene compartment] (PMID 16135806)
311. E2F4 [nucleus] => CDC2 gene [Gene compartment] (PMID 15510213, 16135806)
312. E2F4 [nucleus] => ZNF451 gene [Gene compartment] (PMID 12909625)
313. p130 [nucleus] + E2F4/DP2 (DP2:E2F4) [nucleus] => p130*/E2F4/DP2 (p130:DP2:E2F4) [nucleus] (association)
314. E2F4/DP2 (DP2:E2F4) [nucleus] + p107 [nucleus] => p107*/E2F4/DP2 (E2F4:DP2:p107) [nucleus] (association; PMID 15231644)
315. p130*/E2F4/DP2 (p130:DP2:E2F4) [nucleus] + SIN3B:HDAC1 [nucleus] + SUV39H1 [nucleus] => SUV39H1:E2F4:p130:HDAC1:DP2:SIN3B [nucleus] (association; HDAC1 and Sin3B associate to the promoteurs via E2F4 and p130/p107 HDAC1 and SUV39H1 associate to the promoteurs via E2F4 and p130/p107; PMID 11959842, 15769944)
316. p130*/E2F4/DP2 (p130:DP2:E2F4) [nucleus] => p130*/E2F4/DP2 (p130:DP2:E2F4) [nucleus] (transport; E2F4 does not possess the NLS (nuclear localisation signal). Translocation in the nucleus only when bound to DP2 and/or p130/p107. Located in the nucleus only during G0 and G1.; PMID 9372959, 11959842)
317. SUV39H1:E2F4:p130:HDAC1:DP2:SIN3B [nucleus] => E2F4:DP2:SIN3B:p130 {phosphorylated}:SUV39H1:HDAC1 [nucleus] (catalysed by cyclin E1:CDK2 {phosphorylated at Thr160} [nucleus], cyclin D1*/CDK6/CDKN1B (cyclin D1:CDK6 {phosphorylated at Thr}:p27Kip1) [nucleus], cyclin D1*/CDK4/CDKN1B (p27Kip1:CDK4 {phosphorylated at Thr172}:cyclin D1) [nucleus], cyclin D1*/CDK6/CDKN1A (CDK6:p21Cip:cyclin D1) [nucleus], cyclin D1*/CDK4/CDKN1A (CDK4:cyclin D1:p21Cip) [nucleus]; PMID 12006580)
318. E2F4:DP2:SIN3B:p130 {phosphorylated}:SUV39H1:HDAC1 [nucleus] => HDAC1 [nucleus] + p130 {phosphorylated} [nucleus] + SIN3B [nucleus] + SUV39H1 [nucleus] + E2F4/DP2 (DP2:E2F4) [nucleus] (dissociation; PMID 12006580, 15769944)
319. SUV39H1 [nucleus] + pRB*/E2F1/DP1*/SWI/SNF/HDAC1 (SWI/SNF:E2F1:DP1:pRB:HDAC1) [nucleus] => SWI/SNF*/HDAC1/SUV39H1/ pRB*/E2F1/DP1 (SWI/SNF:HDAC1:DP1:E2F1:pRB:SUV39H1) [nucleus] (association; PMID 11533237, 11484059, 15126619, 11420729, 15838516)
320. HP1gamma [nucleus] + SWI/SNF*/HDAC1/SUV39H1/ pRB*/E2F1/DP1 (SWI/SNF:HDAC1:DP1:E2F1:pRB:SUV39H1) [nucleus] => pRB*/E2F1/DP1*/SWI/SNF/ HDAC1/SUV39H1/HP1gamma (E2F1:SWI/SNF:SUV39H1:pRB:HP1gamma:HDAC1:DP1) [nucleus] (association; The recruitment of SUV39H1 allows that of HP1; PMID 11484059, 15126619, 11420729, 15838516)
321. pRB*/E2F1/DP1*/SWI/SNF/ HDAC1/SUV39H1/HP1gamma (E2F1:SWI/SNF:SUV39H1:pRB:HP1gamma:HDAC1:DP1) [nucleus] => SUV39H1/ HP1gamma (SUV39H1:HP1gamma) [nucleus] + pRB*/E2F1/DP1*/SWI/SNF/HDAC1 (SWI/SNF:E2F1:DP1:pRB:HDAC1) [nucleus] (dissociation; Once the process of methylation has started, pRB is detached from the DNA. OR phosphorylation of RB destroy its binding with SUV39H1; PMID 15126619, 11533237)
322. pRB*/E2F1/DP1*/SWI/SNF/HDAC1 (SWI/SNF:E2F1:DP1:pRB:HDAC1) [nucleus] => pRB*/E2F1/DP1*/SWI/SNF/HDAC1 (SWI/SNF:DP1:HDAC1:E2F1:pRB {phosphorylated}) [nucleus] (catalysed by cyclin C:CDK3 [nucleus]; Induce the G0 to G1 transition: phosphorylated pocket proteins stop repressing ribosomal RNA and tRNA gene expression.; PMID 15838516)
323. pRB*/E2F1/DP1*/SWI/SNF/HDAC1 (SWI/SNF:DP1:HDAC1:E2F1:pRB {phosphorylated}) [nucleus] => HDAC1 [nucleus] + pRB*/E2F1/DP1*/SWI/SNF (SWI/SNF:E2F1:DP1:pRB {phosphorylated}) [nucleus] (dissociation; catalysed by cyclin D1*/CDK4/CDKN1B (p27Kip1:CDK4 {phosphorylated at Thr172}:cyclin D1) [nucleus], cyclin D1*/CDK6/CDKN1B (cyclin D1:CDK6 {phosphorylated at Thr}:p27Kip1) [nucleus], cyclin D1*/CDK4/CDKN1A (CDK4:cyclin D1:p21Cip) [nucleus], cyclin D1*/CDK6/CDKN1A (CDK6:p21Cip:cyclin D1) [nucleus]; Phosphorylation of pRB dissociation of HDAC1 (during the G1 to S transition); PMID 9315635, 10778858, 11520855, 7736585, 9425340, 9190208)
324. pRB*/E2F1/DP1*/SWI/SNF (SWI/SNF:E2F1:DP1:pRB {phosphorylated}) [nucleus] => pRB*/E2F1/DP1 (pRB {phosphorylated}:DP1:E2F1) [nucleus] + SWI/SNF {phosphorylated} [nucleus] (uncertain step; catalysed by cyclin E1:CDK2 {phosphorylated at Thr160} [nucleus]; pRB phosphorylation Brg1 phosphorylation Brg1 (in the SWI/SNF complex) and pRB are phosphorylated, simultaneously with the complex dissociation. Phosphorylation of pRB Phosphorylation of Brg1 (SWI/SNF complex); PMID 9315635, 12006580, 11420722)
325. pRB*/E2F1/DP1 (pRB {phosphorylated}:DP1:E2F1) [nucleus] => pRB {phosphorylated} [nucleus] + E2F1/DP1 (E2F1:DP1) [nucleus] (dissociation; PMID 8380224, 9315635, 10773440)
326. pRB [nucleus] + E2F1/DP1 (E2F1:DP1) [nucleus] => pRB*/E2F1/DP1 (pRB:DP1:E2F1) [nucleus] (association)
327. E2F1/DP1 (E2F1:DP1) [nucleus] => E2F1/DP1 (DP1:E2F1 {acetylated at Lys}) [nucleus] (catalysed by EP300 [nucleus], CREBBP [nucleus], PCAF [nucleus]; Acetylation of E2F1 (or activators E2Fs) on 3 lysine residues by PCAF increases its DNA-binding activity, stabilizes the protein and stimulates its transactivation potentiel. Stabilisation of E2F1 by acetylation of Lys-117, Lys-120 and Lys-125 by PCAF and, to a lesser extent, p300 acetyltransferases. Acetylated lysines on E2F1 are conserved and acetylated on E2F2 and E2F3. Acetylation by p300/CBP.; PMID 15126619, 15123636, 10753885)
328. pRB*/E2F1/DP1 (pRB:DP1:E2F1) [nucleus] + HDAC1 [nucleus] + SWI/SNF [nucleus] => pRB*/E2F1/DP1*/SWI/SNF/HDAC1 (SWI/SNF:E2F1:DP1:pRB:HDAC1) [nucleus] (association; The recruitment of SWI/SNF seems to be necessary for the recrutement de HDAC1; PMID 15126619, 15838516, 11420729, 15105433)
329. PCAF [nucleus] + E2F1/DP1 (DP1:E2F1 {acetylated at Lys}) [nucleus] => E2F1/DP1*/PCAF (PCAF:DP1:E2F1 {acetylated at Lys}) [nucleus] (association)
330. E2F1/DP1 (DP1:E2F1 {acetylated at Lys}) [nucleus] => E2F1/DP1 (E2F1:DP1) [nucleus] (catalysed by HDAC1 [nucleus]; PMID 10753885)
331. E2F1/DP1*/PCAF (PCAF:DP1:E2F1 {acetylated at Lys}) [nucleus] => E2F1/DP1*/PCAF (PCAF:E2F1 {phosphorylated, acetylated at Lys}:DP1 {phosphorylated}) [nucleus] (catalysed by CDK2 {phosphorylated at Thr160}:cyclin A2 [nucleus]; Phosphorylation of E2F1 leads to the end of transcription stimulation. Phosphorylation of DP-1 induce the diminution of the binding of E2F to the DNA (leading to the end of its activation). Phosphorylation of both DP-1 and E2F1 Phosphorylation of E2F-1, 2, 3a and 3b by cyclin A/CDK2 induce E2F degradation. Phosphorylation of E2F1 on Ser-375 increases its binding affinity for pRb.; PMID 15840440, 15133492, 9556498, 15123636, 16135794, 11980909, 16213134)
332. E2F1/DP1*/PCAF (PCAF:DP1:E2F1 {acetylated at Lys}) [nucleus] => PCAF [nucleus] + E2F1/DP1 (DP1:E2F1 {acetylated at Lys, phosphorylated at Ser364}) [nucleus] (dissociation; catalysed by CHEK2 {phosphorylated at Thr68} [nucleus], CHEK2 [nucleus]; Protein stabilized by phosphorylation.; PMID 15838517, 15140942)
333. E2F1/DP1*/PCAF (PCAF:DP1:E2F1 {acetylated at Lys}) [nucleus] => E2F1/DP1 (E2F1 {acetylated at Lys, phosphorylated at Ser31}:DP1) [nucleus] + PCAF [nucleus] (dissociation; catalysed by ATM {phosphorylated at Ser 1981} [nucleus], ATR [nucleus]; Upon DNA damage, E2F is stabilized by ATM phosphorylation. 14-3-3 tau mediates E2F1 stabilization. 14-3-3 tau interacts with ATM-phosphorylated E2F1 during DNA damage and inhibits E2F1 ubiquitination. 14-3-3 tau is also required for expression and induction of E2F1 apoptotic targets, such as p73, Apaf-1, and caspases, during DNA damage.; PMID 15838517, 15140942, 15494392)
334. E2F1/DP1*/PCAF (PCAF:E2F1 {phosphorylated, acetylated at Lys}:DP1 {phosphorylated}) [nucleus] => PCAF [nucleus] + E2F1 {phosphorylated, acetylated at Lys} [nucleus] + DP1 {phosphorylated} [nucleus] (dissociation; PMID 15840440, 15133492)
335. DP1 {phosphorylated} [nucleus] => DP1 [nucleus]
336. E2F1 [nucleus] + DP1 [nucleus] => E2F1/DP1 (E2F1:DP1) [nucleus] (association)
337. E2F1 {phosphorylated, acetylated at Lys} [nucleus] => E2F1 {phosphorylated} [nucleus] (catalysed by HDAC1 [nucleus]; E2F1 deacetylated by pRB/HDAC Deacetylation by HDAC1; PMID 15126619, 10753885)
338. E2F1 {phosphorylated} [nucleus] => E2F1 [nucleus]
339. DP1 [Cytosol] => DP1 [nucleus] (transport; catalysed by E2F1 [nucleus]; PMID 8832394)
340. E2F1 [nucleus] => E2F Family [Cytosol] (uncertain step)
341. E2F1 [nucleus] + p14ARF [nucleus] => E2F1/p14ARF (p14ARF:E2F1) [nucleus] (association; E2F1 sequestrated by ARF in the nucleolus.; PMID 16135794, 12446760)
342. E2F1 [nucleus] => (degraded) (catalysed by p14ARF [nucleus]; p14ARF induce the degradation of E2F1, E2F2 and E2F3 via the proteasome; PMID 11274364)